MNXR184485: fucosylgalactoside 3-alpha-galactosyltransferase

Reaction: UDP + a B antigen = UDP-alpha-D-galactose + alpha-L-Fucosyl-(1->2)-D-galactosyl-R
Not balanced or not checked.
Compounds:
- UDP (MNXM1102128; chebi:58223), C9H11N2O12P2, charge -3, SMILES O=C1C=CN([C@@H]2O[C@H](COP(=O)([O-])OP(=O)([O-])[O-])[C@@H](O)[C@H]2O)C(=O)N1
- a B antigen (MNXM164448; metacycM:B-antigen), C18H31O15*, charge 0, SMILES [*]O[C@@H]1O[C@H](CO)[C@H](O)[C@H](O[C@H]2O[C@H](CO)[C@H](O)[C@H](O)[C@H]2O)[C@H]1O[C@H]1O[C@@H](C)[C@@H](O)[C@H](O)[C@@H]1O
- UDP-alpha-D-galactose (MNXM1104754; chebi:66914), C15H22N2O17P2, charge -2, SMILES O=C1C=CN([C@@H]2O[C@H](COP(=O)([O-])OP(=O)([O-])O[C@H]3O[C@H](CO)[C@H](O)[C@H](O)[C@H]3O)[C@@H](O)[C@H]2O)C(=O)N1
- alpha-L-Fucosyl-(1->2)-D-galactosyl-R (MNXM732227; seedM:cpd02833), C12H21O10*, charge 0, SMILES [*]O[C@@H]1O[C@H](CO)[C@H](O)[C@H](O)[C@H]1O[C@@H]1O[C@@H](C)[C@@H](O)[C@@H](O)[C@@H]1O
EC numbers: 2.4.1.37 (fucosylgalactoside 3-alpha-galactosyltransferase)

The same reaction in each source database:
- ModelSEED rxn42207: alpha-L-Fucosyl-(1->2)-D-galactosyl-R + UDP-D-galactopyranose = UDP + Galactosyl-fucosyl-galactosyl-R
